An enzyme class
Reactions measured:
- ATP + H2O <-> ADP + Phosphate

EC 3.6.4.6, vesicle-fusing ATPase (SABIO-RK enzyme)
Other names: ATP phosphohydrolase (vesicle-fusing)
Class: Hydrolases > Acting on acid anhydrides > Acting on acid anhydrides; involved in cellular and subcellular movement